Receptor: IL22RA1
Organism: Homo sapiens
Protein name: Interleukin-22 receptor subunit alpha-1

Ligands in cell-cell communication lists:
1. IL22 (Interleukin-22): listed by Baccin 2019 (via LIANA), CellCall (via LIANA), CellTalkDB, ConnectomeDB2025, Guide to Pharmacology (via LIANA), LRdb, NicheNet v1, NicheNet v2, OmniPath ligrecextra, Qiao 2014, Ramilowski 2015, connectomeDB2020, iTALK; secreted ligand; literature supported; stimulation; cytokine; PMID 18675809, 58985, 11035029, 18599299, 10875937, 20462497, 12513909, 11035, 15120653, 29608910, 12941475
2. IL24 (Interleukin-24): listed by Baccin 2019 (via LIANA), CellCall (via LIANA), CellTalkDB, ConnectomeDB2025, Guide to Pharmacology (via LIANA), LRdb, NicheNet v1, NicheNet v2, OmniPath ligrecextra, Qiao 2014, Ramilowski 2015, connectomeDB2020, iTALK; secreted ligand; literature supported; stimulation; cytokine; PMID 12974481, 11564763, 11706020, 12351624, 17208301, 30111632, 23331499
3. IL20 (Interleukin-20): listed by Baccin 2019 (via LIANA), CellCall (via LIANA), CellTalkDB, ConnectomeDB2025, Guide to Pharmacology (via LIANA), LRdb, NicheNet v1, NicheNet v2, OmniPath ligrecextra, Ramilowski 2015, connectomeDB2020, iTALK; secreted ligand; literature supported; stimulation; cytokine; PMID 12974481, 11564763, 12351624, 17208301, 11163236, 23331499
4. Chloride ion: listed by MetaLinksDB; metabolite binding; score 800
5. D-Mannose: listed by MetaLinksDB; metabolite binding; score 800
6. IL10 (Interleukin-10): listed by NicheNet v1; predicted
7. L-Fucose: listed by MetaLinksDB; metabolite binding; score 800